inositol-mannose-P-inositol-P-D-ceramide (cpd16809) in ModelSEED biochemistry

Formed in:
- 1-Phosphatidyl-myo-inositol + mannose-inositol-P-D-ceramide <=> H2O + inositol-mannose-P-inositol-P-D-ceramide (rxn13013)
Consumed in:
- 0.005603 Ergosterol + 3.2e-05 Lanosterol + 0.000114 Fecosterol + 1.5e-05 Zymosterol + 0.000125 5,7,22,24(28)-Ergostatetraenol + 0.000373 ps_BS + 0.000697 Phosphatidylethanolamine + 0.002884 Lecithin + 0.000781 Triglyceride + 0.001531 1-Phosphatidyl-myo-inositol + 9.6e-05 Episterol + 5.6e-05 4,4-dimethylzymosterol + 0.000812 ergosterol-ester + 6.6e-05 inositol-mannose-P-inositol-P-D-ceramide + 0.000351 inositol-mannose-P-inositol-P-P-ceramide + 0.000206 acyl-acid <=> lipids (rxn12877)
- 0.005155 Ergosterol + 7.4e-05 Lanosterol + 6.8e-05 Fecosterol + 1.5e-05 Zymosterol + 0.000167 5,7,22,24(28)-Ergostatetraenol + 0.000302 ps_BS + 8.3e-05 Phosphatidylethanolamine + 0.00166 Lecithin + 0.003618 Triglyceride + 0.001656 1-Phosphatidyl-myo-inositol + 6.2e-05 Episterol + 4.6e-05 4,4-dimethylzymosterol + 0.004632 ergosterol-ester + 9e-06 inositol-mannose-P-inositol-P-D-ceramide + 7.5e-05 inositol-mannose-P-inositol-P-P-ceramide + 0.000723 acyl-acid <=> lipids (rxn13038)